EC 6.2.1.44: 3-(methylthio)propionate--CoA ligase

Reaction catalysed:
- 3-(methylsulfanyl)propanoate + ATP + CoA = 3-(methylsulfanyl)propanoyl-CoA + AMP + diphosphate
Other names: 3-(methylthio)propanoate--CoA ligase; 3-methylmercaptopropionate-CoA ligase; methylmercaptopropionate-coenzyme A ligase; MMPA-CoA ligase
Comments:
- The enzyme is part of a dimethylsulfoniopropanoate demethylation pathway in the marine bacteria Ruegeria pomeroyi and Pelagibacter ubique.
- It also occurs in some nonmarine bacteria capable of metabolizing dimethylsulfoniopropionate (e.g. Burkholderia thailandensis, Pseudomonas aeruginosa, and Silicibacter lacuscaerulensis).
Class: Ligases (EC 6.-.-.-) > Forming carbon-sulfur bonds (EC 6.2.-.-) > Acid--thiol ligases (EC 6.2.1.-)
Rhea reactions: 3-(methylsulfanyl)propanoate + ATP + CoA = 3-(methylsulfanyl)propanoyl-CoA + AMP + diphosphate (RHEA:43052)
Cofactors recorded on its proteins: Mg(2+) (2)
Pathways recorded on its proteins:
- Lipid metabolism; fatty acid metabolism (1)

Swiss-Prot proteins (2 in 2 organisms):
- Ruegeria lacuscaerulensis (strain DSM 11314 / KCTC 2953 / ITI-1157) (Silicibacter lacuscaerulensis): dmdB (P0DX84)
- Ruegeria pomeroyi (strain ATCC 700808 / DSM 15171 / DSS-3) (Silicibacter pomeroyi): dmdB (Q5LRT0)
